Text mining of the figure suggests these Homo sapiens genes: PTEN, EGFR, PIK3R1, STK11, ERBB2, TSC1, PIK3CA, AKT1, MTOR, TSC2, KRAS, HRAS, ALK, BRAF, MAP2K1, RIT1, RET, NF1, ROS1

Caption: RTK, RAS, and PI3K signaling in colorectal cancer showing the genetic pathways and frequencies of mutations in 13 studies and 4535 samples in cBioportal platform that led to deregulation in this pathway reaching the cell phenotypic modification. The percentage under each gene represents the percent of mutated/altered samples relative to profiled ones in those studies [,,,,,,,,].
Paper: Target-Based Small Molecule Drug Discovery for Colorectal Cancer: A Review of Molecular Pathways and In Silico Studies. Said Moshawih, et al. Biomolecules. 2022 Jul;12(7):878. PMC9312989, F6
Pathway figure: Target-Based Small Molecule Drug Discovery for Colorectal Cancer: A Review of Molecular Pathways and In Silico Studies
